# regulator of G-protein signaling 17
Class: protein
Family: RZ family
Genes: human RGS17; mouse Rgs17; rat Rgs17

Ligands:
1. celastrol (inhibitor, inhibition; pIC50 5.0; human; PMID 28621943)
2. compound I [PMID: 29351497] (inhibitor, inhibition; pIC50 5.0; human; PMID 29351497)
3. compound II [PMID: 29351497] (inhibitor, inhibition; pIC50 4.7; human; PMID 29351497)
4. compound III [PMID: 29351497] (inhibitor, inhibition; pIC50 4.8; human; PMID 29351497)
5. compound IV [PMID: 29351497] (inhibitor, inhibition; pIC50 4.5; human; PMID 29351497)
6. compound V [PMID: 29351497] (inhibitor, inhibition; pIC50 4.8; human; PMID 29351497)
7. irigenol (inhibitor, inhibition; pIC50 4.3; human; PMID 28621943)
8. pseudochelerythrine (inhibitor, inhibition; pIC50 4.1; human; PMID 28621943)